phosphatidylethanolamine
Salmo salar, Comparative Toxicogenomics Database, MeSH C483858

Effects on cell and tissue processes:
- [chlorpyrifos-methyl affects phosphatidylethanolamine metabolic process] which results in decreased abundance of phosphatidylethanolamine, in Hepatocytes, Cells, Cultured (PMID 32373476)
- [[chlorpyrifos-methyl co-treated with pirimiphos methyl co-treated with nonylphenol] affects phosphatidylethanolamine metabolic process] which results in decreased abundance of phosphatidylethanolamine, in Hepatocytes, Cells, Cultured (PMID 32373476)
- [nonylphenol affects phosphatidylethanolamine metabolic process] which results in decreased abundance of phosphatidylethanolamine, in Hepatocytes, Cells, Cultured (PMID 32373476)
- [pirimiphos methyl affects phosphatidylethanolamine metabolic process] which results in decreased abundance of phosphatidylethanolamine, in Hepatocytes, Cells, Cultured (PMID 32373476)
